Pathway figure: Breakthroughs in the development of antibiotics, antifungals and antiparasitics targeting the pathogens’ respiratory chain
Paper: Breakthroughs in the development of antibiotics, antifungals and antiparasitics targeting the pathogens’ respiratory chain. Jennifer M. Sorescu, et al. Crit Rev Biochem Mol Biol. 2025;60(4-6). PMC12450102, F10
Possible Homo sapiens genes, matched automatically to the figure's text: COQ2, COQ6, COQ3, COQ7, COQ5

Caption: Ubiquinone biosynthesis pathway
